MNXR132171: reaction in the MetaNetX namespace

Reaction: GDP (MNXM1103285) + 2-Fluoro-beta-D-mannose (MNXM165915) = GDP-2-fluoro-alpha-D-mannose (MNXM167789) + H2O (WATER)
Not balanced or not checked.
Compounds:
- GDP (MNXM1103285; chebi:58189), C10H12N5O11P2, charge -3, SMILES NC1=NC2=C(N=CN2[C@@H]2O[C@H](COP(=O)([O-])OP(=O)([O-])[O-])[C@@H](O)[C@H]2O)C(=O)N1
- 2-Fluoro-beta-D-mannose (MNXM165915; sabiorkM:29053)
- GDP-2-fluoro-alpha-D-mannose (MNXM167789; sabiorkM:29054)
- H2O (WATER; mnx:WATER), H2O, charge 0, SMILES [H]O[H]
EC numbers: 3.6.1

The same reaction in each source database:
- SABIO-RK 13611: H2O + GDP-2-fluoro-alpha-D-mannose = GDP + 2-Fluoro-beta-D-mannose
